Cell type: Procambium, leaf
Species: Oryza sativa
Database: GreenCells
Tissue: leaf

Markers from single-cell data (lncRNA) (30):
- XLOC_000995
- LOC_Os11r13132
- OSAT_LNC001378
- LOC_Os06r39902
- XLOC_002109
- OSAT_LNC000444
- OSAT_LNC001662
- XLOC_000246
- OSAT_LNC001628
- OSAT_LNC000862
- OSAT_LNC001335
- OSAT_LNC001135
- OSAT_LNC000031
- OSAT_LNC000294
- XLOC_000093
- OSAT_LNC000887
- XLOC_002031
- XLOC_001535
- XLOC_001146
- OSAT_LNC000057
- XLOC_001057
- OSAT_LNC000991
- XLOC_000001
- XLOC_000308
- OSAT_LNC000813
- XLOC_000497
- XLOC_001217
- OSAT_LNC001862
- OSAT_LNC001918
- OSAT_LNC000566
